Category: Severe Combined Immunodeficiency, Autosomal Recessive, T Cell-Negative, B Cell-Negative, NK Cell-Positive
Organism: Homo sapiens
Source: DisGeNet, disease

Members (2):
1. RAG1, RAG2